# Lrsam1 (leucine rich repeat and sterile alpha motif containing 1)

Organism: Mus musculus
Source: UbiBrowser, known E3 ligase substrates

E3 family: RING

Substrates (1):
- Tsg101 (tumor susceptibility gene 101): PMID 22199232
